Curated model of A. baumannii AYE (BioModels MODEL2406250007): MNT transport
Organism: Acinetobacter baumannii AYE
1 reaction.

- D-Mannitol [extracellular space] + Phosphoenolpyruvate [cytosol] -> D-Mannitol 1-phosphate [cytosol] + Pyruvate [cytosol]. Mannitol transport via PEP:Pyr PTS, no gene assigned.